Organism: Mus musculus

Ligands in cell-cell communication lists:
- Fgf1 (Fibroblast growth factor 1): listed by Ding 2016
- Fgf2 (Fibroblast growth factor 2): listed by Ding 2016

Receptor: Csnk2a2
Protein name: Casein kinase II subunit alpha'